Role of innate immunity in nonalcoholic fatty liver disease progression
Mitochondrial DNA from hepatocytes as a ligand for TLR9: Drivers of nonalcoholic steatohepatitis?. Priya Handa, et al. World J Gastroenterol. 2016 Aug 21;22(31):6965-6971. PMC4988306, F2

Role of innate immunity in nonalcoholic fatty liver disease progression. DAMPs and PAMPs bind to PRRs like TLRs and NLRs resulting in NAFLD progression. Binding of DAMPs and PAMPs to TLR4 and TLR9 receptors results in activation of MyD88 or TRIF signaling pathways, which activate NF-κβ and JNK signaling and induce production of cytokines like IL-1β and TNFα leading to lipid accumulation, cell injury and death in the liver. It has been demonstrated that binding of DAMPs and PAMPs to TLR2 can result in NAFLD/NASH through an undefined pathway. Binding of DAMPs and PAMPs to NLRs results in activation of NLRP3/ASC/Caspase1 through assembly of inflammasome complex, which induces production of cytokines IL-1 and IL-18 leading to hepatic inflammation and cell death.

Automatic matches of the figure's words to Homo sapiens gene names (unchecked): TLR9, TLR4, TLR2, MYD88, NLRP3, IL16
Automatic matches of the figure's words to Mus musculus gene names (unchecked): Tlr9, Tlr4, Tlr2, Myd88, Nlrp3, Il16
